EC 3.4.21.7: plasmin (BRENDA) (part 1 of 6)
Reaction: Preferential cleavage: Lys-/- > Arg-/-; higher selectivity than trypsin. Converts fibrin into soluble products
Class: Hydrolases > Acting on peptide bonds (peptidases) > Serine endopeptidases
Synonyms: actase, delta-plasmin, EC 3.4.4.14, fibrinase, fibrinolysin, More, mu-plasmin, mu-plasminogen, PL, plasmin, plasminogen, Plm, PLS, serum tryptase, thrombolysin

Robbins, K.; Summaria, L.; Wohl, R.C. Human plasmin (1981), Methods Enzymol., 80, 379-387.
Organisms: Homo sapiens
Protein: various forms of enzyme: Glu1-plasmin, Lys77-plasmin, Val442-plasmin, Val561-plasmin
Substrates and products: benzyloxycarbonyl-Lys-p-nitrophenyl ester + H2O -> ?; D-Val-Leu-Lys-p-nitroanilide + H2O -> D-Val-Leu-Lys + p-nitroaniline
KM: 0.0135 mM for benzyloxycarbonyl-Lys-p-nitrophenyl ester (Glu1-plasminogen); 0.015 mM for benzyloxycarbonyl-Lys-p-nitrophenyl ester (Lys77-plasminogen); 0.083 mM for benzyloxycarbonyl-Lys-p-nitrophenyl ester (Val561-plasminogen); 0.21 mM for D-Val-Leu-Lys-p-nitroanilide (Lys77-plasmin); 0.28 mM for D-Val-Leu-Lys-p-nitroanilide (Val442-plasmin); 1.26 mM for D-Val-Leu-Lys-p-nitroanilide (Val561-plasmin)
kcat: 2.1 s-1 for benzyloxycarbonyl-Lys-p-nitrophenyl ester (Val561-plasminogen); 14.5 s-1 for D-Val-Leu-Lys-p-nitroanilide (Val561-plasmin); 22.3 s-1 for benzyloxycarbonyl-Lys-p-nitrophenyl ester (Glu1-plasminogen and Lys77-plasminogen); 25.5 s-1 for D-Val-Leu-Lys-p-nitroanilide (Val442-plasmin); 25.7 s-1 for D-Val-Leu-Lys-p-nitroanilide (Lys77-plasmin)

Robbins, K.C.; Summaria, L. Plasminogen and plasmin (1976), Methods Enzymol., 45, 257-273.
Organisms: Homo sapiens, Oryctolagus cuniculus
Substrates and products: Fibrin + H2O -> ? [Homo sapiens, Oryctolagus cuniculus]; plasminogen + H2O -> ? [Homo sapiens, Oryctolagus cuniculus]
Source tissue: plasma [Homo sapiens]; serum [Homo sapiens]
Post-translational modification: proteolytic modification (activation of plasminogen by cleavage of a sensitive Arg-Val peptide bond in the COOH-terminal portion of Glu-plasminogen to give the two-chain plasmin molecule, followed by the cleavage of a Lys-Lys peptide bond in the NH2-terminal portion of the molecule. The latter event results in the release of a peptide, or peptides) [Homo sapiens]; proteolytic modification (zymogen: plasminogen) [Homo sapiens, Oryctolagus cuniculus]
Subunits: monomer [Oryctolagus cuniculus]; monomer (x * 48800, A-chain, + x * 25700, B-chain, equilibrium sedimentation after cleavage of a single disulfide bond in Lys-plasminogen) [Homo sapiens]
Molecular weight: 25700 Da (x * 48800, A-chain, + x * 25700, B-chain, equilibrium sedimentation after cleavage of a single disulfide bond in Lys-plasminogen) [Homo sapiens]; 48800 Da (x * 48800, A-chain, + x * 25700, B-chain, equilibrium sedimentation after cleavage of a single disulfide bond in Lys-plasminogen) [Homo sapiens]

Castellino, F.J. A unique enzyme - protein substrate modifier reaction: plasmin/streptokinase interaction (1979), Trends Biochem. Sci., 4, 1-5.
Organisms: Homo sapiens
Post-translational modification: proteolytic modification (during activation of plasminogen, a peptide of 8200 Da is released from the plasminogen amino terminus); side-chain modification (glycoprotein)
Subunits: monomer (single chain protein consists of 2 disulfide-linked polypeptide chains of 60000 Da and 24000-26000 Da)
Molecular weight: 85000 Da

Castellino, F.J.; Sodetz, J.M. Rabbit plasminogen and plasmin isozymes (1976), Methods Enzymol., 45, 273-286.
Organisms: Oryctolagus cuniculus
Substrates and products: Tosyl-Arg methyl ester + H2O -> ?
Inhibitors (-): 6-aminohexanoic acid (weak, competitive); benzamidine; DFP; Pancreatic trypsin inhibitor; PMSF; Soybean trypsin inhibitor
KM: 5.3 mM for tosyl-Arg methyl ester (enzyme form F-1); 7 mM for tosyl-Arg methyl ester (enzyme form F-2)
Subunits: monomer (the enzyme consists of a 24000-26000 Da light chain and a 60000-63000 Da heavy chain, enzyme form F-1, high speed analytical ultracentrifugation in 6 M guanidine HCl); monomer (the enzyme consists of a 24000-26000 Da light chain and a 59000-62000 Da heavy chain, enzyme form F-2, high speed analytical ultracentrifugation in 6 M guanidine HCl)
Molecular weight: 82000-84000 Da (enzyme inactivated with diisopropyl fluorophosphate, enzyme form F-2, high speed analytical ultracentrifugation); 83000-86000 Da (enzyme inactivated with diisopropyl fluorophosphate, enzyme form F-1, high speed analytical ultracentrifugation)
Purification: enzyme form F-1 and enzyme form F-2

Sodetz, J.M.; Violand, B.N.; Castellino, F.J. A kinetic characterization of the rabbit plasmin isozymes (1976), Arch. Biochem. Biophys., 174, 209-215.
Organisms: Oryctolagus cuniculus
Substrates and products: 4-nitrophenyl-4'-(guanidinium)benzoate + H2O -> ?; 4-nitrophenyl-p'-(guanidinium)benzoate bromide + H2O -> ?; p-nitrophenyl-p'-(methylethylsulfoniummethyl)benzoate + H2O -> ?; p-nitrophenyl-p'-(pyridiniummethyl)-benzoate + H2O -> ?; p-nitrophenyl-p'-(thiouroniummethyl)benzoate + H2O -> ?; Tosyl-Arg methyl ester + H2O -> ?
Inhibitors (-): benzamidine (competitive)
KM: 0.0052 mM for 4-nitrophenyl-p'-(guanidinium)benzoate bromide (plasmin 1); 0.0113 mM for 4-nitrophenyl-p'-(guanidinium)benzoate bromide (plasmin 2); 0.027 mM for p-nitrophenyl-p'-(thiouroniummethyl)benzoate (plasmin 1); 0.043 mM for p-nitrophenyl-p'-(thiouroniummethyl)benzoate (plasmin 1); 0.21 mM for p-nitrophenyl-p'-(pyridiniummethyl)-benzoate (plasmin 1); 0.214 mM for p-nitrophenyl-p'-(methylethylsulfoniummethyl)benzoate (plasmin 1); 0.23 mM for p-nitrophenyl-p'-(pyridiniummethyl)-benzoate (plasmin 2); 0.258 mM for p-nitrophenyl-p'-(methylethylsulfoniummethyl)benzoate (plasmin 2); 5.3 mM for tosyl-Arg methyl ester; 7 mM for tosyl-Arg methyl ester
kcat: 0.117 s-1 for p-nitrophenyl-p'-(methylethylsulfoniummethyl)benzoate (plasmin 1); 0.122 s-1 for p-nitrophenyl-p'-(pyridiniummethyl)-benzoate (plasmin 1); 0.125 s-1 for 4-nitrophenyl-p'-(guanidinium)benzoate bromide (plasmin 1 and plasmin 2); 0.127 s-1 for p-nitrophenyl-p'-(pyridiniummethyl)-benzoate (plasmin 2); 0.144 s-1 for p-nitrophenyl-p'-(methylethylsulfoniummethyl)benzoate (plasmin 2); 0.333 s-1 for p-nitrophenyl-p'-(thiouroniummethyl)benzoate (plasmin 2); 0.364 s-1 for p-nitrophenyl-p'-(thiouroniummethyl)benzoate (plasmin 1)

Robbins, K.C.; Summaria, L. Human plasminogen and plasmin (1970), Methods Enzymol., 19, 184-199.
Organisms: Homo sapiens
Substrates and products: casein + H2O -> ?; insulin + H2O -> ? (cleavage of the Arg25-Gly and Lys29-Ala peptide bonds of the beta-chain of oxidized bovine insulin); protamin-heparin complex + H2O -> ?; S-sulfo-fibrinogen + H2O -> ? (cleaves only Lys and Arg peptide bonds); Tosyl-Arg methyl ester + H2O -> ? (p-tosyl-Arg methyl ester)
Inhibitors (-): 6-aminohexanoic acid (noncompetitive); alpha1 globulin; alpha2 globulin; aminomethyl cyclohexane carboxylic acid; human plasma protein inhibitors; Lima bean trypsin inhibitor; Pancreatic trypsin inhibitor; Soybean trypsin inhibitor
KM: 0.021 mM for p-tosyl-Arg methyl ester; 0.03 mM for fibrinogen
Post-translational modification: proteolytic modification (mechanism of activation by urokinase, streptokinase, trypsin and pig heart activator is specific and proceeds primarily through the cleavage of a single Arg-Val bond); proteolytic modification (zymogen: plasminogen); side-chain modification (the enzyme contains less than 2% carbohydrate)
Molecular weight: 75400 Da (equilibrium sedimentation)
pH stability: 4 (very stable below); 7 (unstable in absence of glycerol)
Stability: freezing and thawing results in loss of activity; reduction with 2-mercaptoethanol in 8 M urea at pH 9.0, complete loss of activity by cleavage of a single disulfide bond
Storage: -20°C to -30°C, pH 9.0, Tris-Lys-NaCl-EDTA buffer containing 25% glycerol, stable

Greig, H.B.W.; Cornelius, E.M. Protamine-heparin complex as substrate for plasmin (1963), Biochim. Biophys. Acta, 67, 658-668.
Organisms: Homo sapiens
Substrates and products: casein + H2O -> ?
Inhibitors (-): MgCl2 (0.01 M and above)
Source tissue: plasma
Post-translational modification: proteolytic modification (zymogen: plasminogen)
pH optimum: 8.5
pH range: 7.5-9.5 (pH 7.5: about 40% of maximal activity, pH 9.5: about 50% of maximal activity)
Temperature optimum: 37-45 °C
Thermal stability: 56 °C (rapid destruction or inactivation)

Benfeldt, C.; Larsen, L.B.; Rasmussen, J.T.; Andreasen, P.A.; Petersen, T.E. Isolation and characterization of plasminogen and plasmin from bovine milk (1995), Int. Dairy J., 5, 577-592.
Organisms: Bos taurus
Source tissue: milk
Subunits: the light chain of 50000 Da, determined by SDS-PAGE results in two bands of 30000 Da and 26000 Da

Kolev, K.; Lerant, I.; Tenekejiev, K.; Machovich, R. Regulation of fibrinolytic activity of neutrophil leukocyte elastase, plasmin, and miniplasmin by plasma protease inhibitors (1994), J. Biol. Chem., 269, 17030-17034.
Organisms: Homo sapiens
Inhibitors (-): alpha1-protease inhibitor (plasmin bound to fibrin is completely protected); alpha2-antiplasmin (inactivation is reduced in plasmin that is bound to fibrin); alpha2-Macroglobulin (plasmin bound to fibrin is completely protected)
Source tissue: plasma

Osterwalder, T.; Cinelli, P.; Baici, A.; Pennella, A.; Krueger, S.R.; Schrimpf, S.P.; Meins, M.; Sonderegger, P. The axonally secreted serine proteinase inhibitor, neuroserpin, inhibits plasminogen activators and plasmin but not thrombin (1998), J. Biol. Chem., 273, 2312-2321.
Organisms: Sus scrofa
Inhibitors (-): neuroserpin an axonally secreted serine proteinase inhibitor

Bastian, E.D.; Hansen, K.G.; Brown, R.J. Inhibition of plasmin by beta-lactoglobulin using casein and a synthetic substrate (1993), J. Dairy Sci., 76, 3354-3361.
Organisms: Bos taurus
Substrates and products: casein + H2O -> ? (acid casein); D-Val-Leu-Lys-p-nitroanilide + H2O -> D-Val-Leu-Lys + p-nitroaniline
Inhibitors (-): beta-Lactoglobulin (native and denatured beta-lactoglobulin inhibits activity with D-Val-L-Leu-L-Lys-p-nitroanilide and casein)

Wang, X.; Lin, X.; Loy, J.A.; Tang, J.; Zhang, X.C. Crystal structure of the catalytic structure of the catalytic domain of human plasmin complexed with streptokinase (1998), Science, 281, 1662-1665.
Organisms: Homo sapiens
Natural substrates and products: Fibrin + H2O -> ? (the activation of plasminogen in blood plasma is the central event that results in the dissolution of the fibrin clot by proteolysis)
Substrates and products: complexes of streptokinase with human plasminogen can hydrolytically activate other plasminogen molecules to plasmin, which then dissolve blood clots
Crystal structure: crystal structure of plasmin complexed with streptokinase

Higazi, A.A.R.; Mayer, M. Inhibition of plasmin by fibrinogen (1990), Biochem. J., 269, 299-302.
Organisms: Homo sapiens
Substrates and products: D-Val-Leu-Lys-p-nitroanilide + H2O -> D-Val-Leu-Lys + p-nitroaniline
Inhibitors (-): Fibrin (inhibits hydrolysis of D-Val-Leu-Lys-p-nitroanilide); fibrinogen (inhibits hydrolysis of D-Val-Leu-Lys-p-nitroanilide. 6-aminohexanoic acid abolishes inhibition)

Mhashilkar, A.M.; Viswanatha, T.; Chibber, B.A.K.; Castellino, F.J. Breaching the conformational integrity of the catalytic triad of the serine protease plasmin: localized disruption of a side chain of His-603 strongly inhibits the amidolytic activity of human plasmin (1993), Proc. Natl. Acad. Sci. USA, 90, 5374-5377.
Organisms: Homo sapiens
Substrates and products: D-Val-Leu-Lys-p-nitroanilide + H2O -> D-Val-Leu-Lys + p-nitroaniline
Variants: P611I (mutant enzyme has no amidolytic activity with D-Val-Leu-Lys-p-nitroanilide)
Cloning: mutant enzyme P611I expressed in recombinant baculovirus-infected Spodoptera frugiperda cells

Sazonova, I.Y.; Aisina, R.B.; Muhametova, L.I.; Varfolomeyev, S.D. Kinetic properties of the activator complexes plasmin-staphylokinase and plasmin(ogen)-streptokinase in vitro (1999), Biochemistry, 64, 66-74.
Organisms: Homo sapiens
Substrates and products: benzyloxycarbonyl-Lys-p-nitrophenyl ester + H2O -> ?; D-Val-Leu-Lys-p-nitroanilide + H2O -> D-Val-Leu-Lys + p-nitroaniline (hydrolysis by the plasmin-staphylokinase complex is twofold lower than in the case of the plasmin(ogen)-streptokinase complex)
Stability: plasmin-staphylokinase complex is more stable than plasmin(ogen)-streptokinase complex

Rickli, E.E.; Otavsky, W.I. A new method of isolation and some properties of the heavy chain of human plasmin (1975), Eur. J. Biochem., 59, 441-447.
Organisms: Homo sapiens
Inhibitors (-): 6-aminohexanoic acid the heavy chain plays an important role in the inhibition of the enzyme by 6-aminohexanoate

Lijnen, H.R.; van Hoef, B.; Smith, R.A.G.; Collen, D. Functional properties of p-anisoylated plasmin-staphylokinase complex (1993), Thromb. Haemost., 70, 326-331.
Organisms: Homo sapiens
Application: medicine (a reversibly acylated plasmin-staphylokinase complex might be protected from rapid irreversible inhibition by alpha2-antiplasmin in plasma, exhibits a prolonged plasma half-life and has altered pharmacodynamic properties)

Longchamp, S.; Randriamahazaka, H.N.; Nigretto, J.M. Electrochemical assay and properties of plasmin adsorbed onto a carbon paste electrode (1996), J. Electroanal. Chem., 412, 31-37.
Organisms: Homo sapiens
Substrates and products: D-Val-Leu-Lys-p-nitroanilide + H2O -> D-Val-Leu-Lys + p-nitroaniline
KM: 0.23 mM for D-Val-Leu-Lys-p-nitroanilide (plasmin adsorbed onto a carbon paste electrode)
Specific activity: electrochemical assay and properties of plasmin adsorbed onto a carbon paste electrode

Fitzpatrick, S.L.; Kassam, G.; Choi, K.S.; Kang, H.M.; Fogg, D.K.; Waisman, D.M. Regulation of plasmin activity by annexin II tetramer (2000), Biochemistry, 39, 1021-1028.
Organisms: Homo sapiens
Substrates and products: D-Nle-hexahydrotyrosyl-Lys-4-nitroanilide + H2O -> D-Nle-hexahydrotyrosyl-Lys + 4-nitroaniline
Inhibitors (-): annexin II tetramer (promotes plasmin inactivation by stimulating the autoproteolytic digestion of plasmin heavy and light chains, also stimulates formation of plasmin. annexin II tetramer may function to provide the cell surface with a transient pulse of plasmin activity)

Mitsudo, K.; Jayakumar, A.; Henderson, Y.; Frederick, M.J.; Kang, Y.; Wang, M.; El-Naggar, A.K.; Clayman, G.L. Inhibition of serine proteinases plasmin, trypsin, subtilisin A, cathepsin G, and elastase by LEKTI: a kinetic analysis (2003), Biochemistry, 42, 3874-3881.
Organisms: Homo sapiens
Inhibitors (-): LEKTI (potent noncompetitive inhibitor, recombinant LEKTI is purified using a baculovirus/insect cell expression system)
Ki: 0.000027 mM for LEKTI

Brown, E.W.; Ravindran, S.; Patston, P.A. The reaction between plasmin and C1-inhibitor results in plasmin inhibition by the serpin mechanism (2002), Blood Coagul. Fibrinolysis, 13, 711-714.
Organisms: Homo sapiens
Substrates and products: C1 inhibitor + H2O -> ? (the C1-inhibitor in its native state inhibits plasmin without significant degradation. If the C1-inhibitor is in a denatured polymeric state as can easily occur during storage, or as produced by heating of the native protein, it will be extensively degraded by plasmin); chromogenic substrate S-2551 + H2O -> ?
Inhibitors (-): C1 inhibitor (the C1-inhibitor in its native state inhibits plasmin without significant degradation. If the C1-inhibitor is in a denatured polymeric state as can easily occur during storage, or as produced by heating of the native protein, it will be extensively degraded by plasmin)

Ries, M.; Zenker, M. Influence of soluble fibrin on reaction kinetics of plasmin type 1 and type 2 with alpha2-antiplasmin (2003), Blood Coagul. Fibrinolysis, 14, 203-209.
Organisms: Homo sapiens
Inhibitors (-): alpha2-antiplasmin (kinetics of plasmin type 1 and 2 inhibition in absence of soluble fibrin or epsilon-caproic acid is a reversible slow binding inhibition with an initial loose complex and a following tight complex. Epsilon-amino-caproic acid slows down the first step of the reaction without effect on the second step. Fibrin slows down both reaction steps)
Source tissue: plasma

Syrovets, T.; Simmet, T. Novel aspects and new roles for the serine protease plasmin (2004), Cell. Mol. Life Sci., 61, 873-885.
Organisms: Homo sapiens
Substrates and products: the plasminogen activation system is mostly recognized for its fibrinolytic activity but is also upregulated in chronic inflammatory diseases, including atherosclerosis and arthritis. Plasmin is a potent activator of human monocytes and a number of other cells. In monocytes plasmin elicits full-blown proinflammatory activation encompassing lipid mediator release, chemotaxis and induction of cytokines and other proinflammatory genes. Cell activation is dependent on the binding of the plasmin molecule via its lysine binding sites as well as on the intact catalytic center of plasmin, indicating proteolytic activation. Cell activation occurs through a yet unidentified receptor which is specific for plasmin and that, at least in monocytes, is not activated by other proteases, such as factor Va and Xa, the serine proteases thrombin, alpha-chymotrypsin, human neutrophil elastase or cathepsin G
Post-translational modification: proteolytic modification (zymogen: plasminogen)

Hervio, L.S.; Coombs, G.S.; Bergstrom, R.C.; Trivedi, K.; Corey, D.R.; Madison, E.L. Negative selectivity and the evolution of protease cascades: the specificity of plasmin for peptide and protein substrates (2000), Chem. Biol., 7, 443-453.
Organisms: Homo sapiens
Substrates and products: AIYRSR + H2O -> AIYR + Ser-Arg; CIYRSR + H2O -> CIYR + Ser-Arg; GIVRSR + H2O -> GIVR + Ser-Arg; GIYRSR + H2O -> GIYR + Ser-Arg; GPGRVV + H2O -> GPGR + Val-Val; KKSPGRVVGGSVAH + H2O -> KKSPGR + VVGGSVAH; LGGSAMSRMSSLE + H2O -> LGGSAMSR + MSSLE; LGGSGANFRGKLE + H2O -> LGGSGANFR + GKLE; LGGSGAVYKAGLE + H2O -> LGGSGAVYK + AGLE; LGGSGIGRSRSLE + H2O -> LGGSGIGR + SRSLE; LGGSGIYRSRSLE + H2O -> LGGSGIYR + SRSLE; LGGSGIYRSVSLE + H2O -> LGGSGIYR + SVSLE; LGGSGIYRVRSLE + H2O -> LGGSGIYR + VRSLE; LGGSGPYRSRSLE + H2O -> LGGSGPYR + SRSLE; LGGSGTQRRLRLE + H2O -> LGGSGTQR + RLRLE; LGGSGYKIGGSLE + H2O -> LGGSGYK + IGGSLE; LGGSIRYKGKSLE + H2O -> LGGSIRYK + GKSLE; LGGSSIYRSRSLE + H2O -> LGGSSIYR + SRSLE; SPGRVV + H2O -> SPGR + Val-Val
KM: 0.002 mM for GIYRSR (pH 8.0); 0.003 mM for AIYRSR (pH 8.0); 0.004 mM for CIYRSR (pH 8.0); 0.0047 mM for GPGRVV (pH 8.0); 0.0058 mM for GIYRSR (pH 8.0); 0.012 mM for GIVRSR (pH 8.0); 0.036 mM for SPGRVV (pH 8.0); 0.1 mM for LGGSGIYRSRSLE (pH 8.0); 0.21 mM for LGGSGYKIGGSLE (pH 8.0); 0.42 mM for LGGSGAVYKAGLE (pH 8.0); 0.47 mM for LGGSGIYRVRSLE (pH 8.0); 0.75 mM for LGGSIRYKGKSLE (pH 8.0); 1.6 mM for LGGSAMSRMSSLE (pH 8.0); 1.7 mM for LGGSGPYRSRSLE (pH 8.0); 1.85 mM for LGGSGIGRSRSLE (pH 8.0); 2.4 mM for LGGSGANFRGKLE (pH 8.0); 2.9 mM for LGGSGTQRRLRLE (pH 8.0); 3.7 mM for LGGSGIYRSVSLE (pH 8.0); 5.1 mM for KKSPGRVVGGSVAH (pH 8.0); 6.8 mM for LGGSSIYRSRSLE (pH 8.0)
kcat: 0.0016 s-1 for GPGRVV (pH 8.0); 0.0086 s-1 for KKSPGRVVGGSVAH (pH 8.0); 0.036 s-1 for AIYRSR (pH 8.0); 0.039 s-1 for GIVRSR (pH 8.0); 0.039 s-1 for SPGRVV (pH 8.0); 0.6 s-1 for GIYRSR (pH 8.0); 1.5 s-1 for GIYRSR (pH 8.0); 2.7 s-1 for CIYRSR (pH 8.0); 3.2 s-1 for LGGSAMSRMSSLE (pH 8.0); 12 s-1 for LGGSGTQRRLRLE (pH 8.0); 12 s-1 for LGGSGYKIGGSLE (pH 8.0); 16 s-1 for LGGSGIYRVRSLE (pH 8.0); 35 s-1 for LGGSSIYRSRSLE (pH 8.0); 39 s-1 for LGGSGIYRSVSLE (pH 8.0); 40 s-1 for LGGSGAVYKAGLE (pH 8.0); 44 s-1 for LGGSIRYKGKSLE (pH 8.0); 53 s-1 for LGGSGIGRSRSLE (pH 8.0); 68 s-1 for LGGSGANFRGKLE (pH 8.0); 92 s-1 for LGGSGPYRSRSLE (pH 8.0); 120 s-1 for LGGSGIYRSRSLE (pH 8.0)

Okada, Y.; Matsumoto, Y.; Tsuda, Y.; Tada, M.; Wanaka, K.; Hijikata-Okunomiya, A.; Okamoto, S. Development of plasmin-selective inhibitors and studies of their structure-activity relationship (2000), Chem. Pharm. Bull., 48, 184-193.
Organisms: Homo sapiens
Substrates and products: D-Val-Leu-Lys-4-nitroanilide + H2O -> D-Val-Leu-Lys + 4-nitroaniline; Fibrin + H2O -> ?
Inhibitors (-): (4-[2-[(4-aminomethyl-cyclohexanecarbonyl)-amino]-3-phenyl-propionylamino]-phenyl)-acetic acid (IC50 in reaction with D-Val-Leu-Lys-4-nitroanilide is 0.63 mM); 2-[(4-Aminomethyl-cyclohexanecarbonyl)-amino]-3-[4-(2-bromo-benzyloxycarbonyloxy)-phenyl]-propionic acid pyridin-2-ylmethyl ester (IC50 in reaction with D-Val-Leu-Lys-4-nitroanilide is 0.0042 mM); 4-({2-(6-amino-hexanoylamino)-3-[4-(2-bromo-benzyloxycarbonyloxy)-phenyl]-propionylamino}-methyl)-cyclohexanecarboxylic acid heptyl ester (IC50 in reaction with D-Val-Leu-Lys-4-nitroanilide is 0.024 mM, IC50 in reaction with fibrin is 0.0039 mM); 4-({2-(6-amino-hexanoylamino)-3-[4-(2-bromo-benzyloxycarbonyloxy)-phenyl]-propionylamino}-methyl)-cyclohexanecarboxylic acid hexyl ester (IC50 in reaction with D-Val-Leu-Lys-4-nitroanilide is 0.018 mM, IC50 in reaction with fibrin is 0.0043 mM); 4-({2-(6-amino-hexanoylamino)-3-[4-(2-bromo-benzyloxycarbonyloxy)-phenyl]-propionylamino}-methyl)-cyclohexanecarboxylic acid methyl ester (IC50 in reaction with D-Val-Leu-Lys-4-nitroanilide is 0.0009 mM, IC50 in reaction with fibrin is 0.0061 mM); 4-({2-(6-amino-hexanoylamino)-3-[4-(2-bromo-benzyloxycarbonyloxy)-phenyl]-propionylamino}-methyl)-cyclohexanecarboxylic acid octyl ester (IC50 in reaction with D-Val-Leu-Lys-4-nitroanilide is above 0.1 mM, IC50 in reaction with fibrin is 0.005 mM); 4-({2-[(4-aminomethyl-cyclohexanecarbonyl)-amino]-3-[4-(2-bromo-benzyloxycarbonyloxy)-phenyl]-propionylamino}-methyl)-cyclohexanecarboxylic acid heptyl ester (IC50 in reaction with D-Val-Leu-Lys-4-nitroanilide is 0.0014 mM, IC50 in reaction with fibrin is 0.00042 mM); 4-({2-[(4-aminomethyl-cyclohexanecarbonyl)-amino]-3-[4-(2-bromo-benzyloxycarbonyloxy)-phenyl]-propionylamino}-methyl)-cyclohexanecarboxylic acid hexyl ester (IC50 in reaction with D-Val-Leu-Lys-4-nitroanilide is 0.0015 mM, IC50 in reaction with fibrin is 0.0004 mM); 4-({2-[(4-aminomethyl-cyclohexanecarbonyl)-amino]-3-[4-(2-bromo-benzyloxycarbonyloxy)-phenyl]-propionylamino}-methyl)-cyclohexanecarboxylic acid methyl ester (IC50 in reaction with D-Val-Leu-Lys-4-nitroanilide is 0.001 mM, IC50 in reaction with fibrin is 0.00078 mM); 4-({2-[(4-aminomethyl-cyclohexanecarbonyl)-amino]-3-[4-(2-bromo-benzyloxycarbonyloxy)-phenyl]-propionylamino}-methyl)-cyclohexanecarboxylic acid octyl ester (IC50 in reaction with D-Val-Leu-Lys-4-nitroanilide is 0.0025 mM, IC50 in reaction with fibrin is 0.00056 mM); Carbonic acid 4-[(S)-2-(6-amino-hexanoylamino)-2-(1,1-dimethyl-propylcarbamoyl)-ethyl]-phenyl ester 2-bromo-benzyl ester (IC50 in reaction with D-Val-Leu-Lys-4-nitroanilide is 0.0062 mM, IC50 in reaction with fibrin is 0.0012 mM); Carbonic acid 4-[(S)-2-(6-amino-hexanoylamino)-2-heptylcarbamoyl-ethyl]-phenyl ester 2-bromo-benzyl ester (IC50 in reaction with D-Val-Leu-Lys-4-nitroanilide is 0.011 mM, IC50 in reaction with fibrin is 0.0033 mM); Carbonic acid 4-[(S)-2-(6-amino-hexanoylamino)-2-hexylcarbamoyl-ethyl]-phenyl ester 2-bromo-benzyl ester (IC50 in reaction with D-Val-Leu-Lys-4-nitroanilide is 0.013 mM, IC50 in reaction with fibrin is 0.0027 mM); Carbonic acid 4-[(S)-2-(6-amino-hexanoylamino)-2-nonylcarbamoyl-ethyl]-phenyl ester 2-bromo-benzyl ester (IC50 in reaction with D-Val-Leu-Lys-4-nitroanilide is 0.0083 mM, IC50 in reaction with fibrin is 0.0013 mM); Carbonic acid 4-[(S)-2-(6-amino-hexanoylamino)-2-octylcarbamoyl-ethyl]-phenyl ester 2-bromo-benzyl ester (IC50 in reaction with D-Val-Leu-Lys-4-nitroanilide is 0.007 mM, IC50 in reaction with fibrin is 0.0018 mM); Carbonic acid 4-[(S)-2-(6-amino-hexanoylamino)-2-pentylcarbamoyl-ethyl]-phenyl ester 2-bromo-benzyl ester (IC50 in reaction with D-Val-Leu-Lys-4-nitroanilide is 0.01 mM, IC50 in reaction with fibrin is 0.0013 mM); carbonic acid 4-[2-(6-amino-hexanoylamino)-2-(1,1-dimethyl-propylcarbamoyl)-ethyl]-phenyl ester 2-bromo-benzyl ester (IC50 in reaction with D-Val-Leu-Lys-4-nitroanilide is 0.085 mM, IC50 in reaction with fibrin is 0.019 mM); carbonic acid 4-[2-(6-amino-hexanoylamino)-2-(4-butyl-phenylcarbamoyl)-ethyl]-phenyl ester 2-bromo-benzyl ester (IC50 in reaction with D-Val-Leu-Lys-4-nitroanilide is 0.009 mM, IC50 in reaction with fibrin is 0.0023 mM)
Inhibitors (-): carbonic acid 4-[2-(6-amino-hexanoylamino)-2-(4-hexyl-phenylcarbamoyl)-ethyl]-phenyl ester 2-bromo-benzyl ester (IC50 in reaction with D-Val-Leu-Lys-4-nitroanilide is 0.006 mM, IC50 in reaction with fibrin is 0.0035 mM); carbonic acid 4-[2-(6-amino-hexanoylamino)-2-(4-pentyl-phenylcarbamoyl)-ethyl]-phenyl ester 2-bromo-benzyl ester (IC50 in reaction with D-Val-Leu-Lys-4-nitroanilide is 0.009 mM, IC50 in reaction with fibrin is 0.0047 mM); carbonic acid 4-[2-(6-amino-hexanoylamino)-2-propylcarbamoyl-ethyl]-phenyl ester 2-bromo-benzyl ester (IC50 in reaction with D-Val-Leu-Lys-4-nitroanilide is 0.0092 mM, IC50 in reaction with fibrin is 0.002 mM); carbonic acid 4-[2-[(4-aminomethyl-cyclohexanecarbonyl)-amino]-2-(1,1-dimethyl-propylcarbamoyl)-ethyl]-phenyl ester 2-bromo-benzyl ester (IC50 in reaction with D-Val-Leu-Lys-4-nitroanilide is 0.013 mM, IC50 in reaction with fibrin is 0.0017 mM); carbonic acid 4-[2-[(4-aminomethyl-cyclohexanecarbonyl)-amino]-2-(3-methyl-butylcarbamoyl)-ethyl]-phenyl ester 2-bromo-benzyl ester (IC50 in reaction with D-Val-Leu-Lys-4-nitroanilide is 0.00046 mM, IC50 in reaction with fibrin is 0.000056 mM); carbonic acid 4-[2-[(4-aminomethyl-cyclohexanecarbonyl)-amino]-2-(4-butyl-phenylcarbamoyl)-ethyl]-phenyl ester 2-bromo-benzyl ester (IC50 in reaction with D-Val-Leu-Lys-4-nitroanilide is 0.00079 mM, IC50 in reaction with fibrin is 0.00009 mM); carbonic acid 4-[2-[(4-aminomethyl-cyclohexanecarbonyl)-amino]-2-(4-ethyl-phenylcarbamoyl)-ethyl]-phenyl ester 2-bromo-benzyl ester (IC50 in reaction with D-Val-Leu-Lys-4-nitroanilide is 0.00063 mM, IC50 in reaction with fibrin is 0.000098 mM); carbonic acid 4-[2-[(4-aminomethyl-cyclohexanecarbonyl)-amino]-2-(4-hexyl-phenylcarbamoyl)-ethyl]-phenyl ester 2-bromo-benzyl ester (IC50 in reaction with D-Val-Leu-Lys-4-nitroanilide is 0.00049 mM, IC50 in reaction with fibrin is 0.00024 mM); carbonic acid 4-[2-[(4-aminomethyl-cyclohexanecarbonyl)-amino]-2-(4-methoxymethyl-phenylcarbamoyl)-ethyl]-phenyl ester 2-bromo-benzyl ester (IC50 in reaction with D-Val-Leu-Lys-4-nitroanilide is 0.00023 mM, IC50 in reaction with fibrin is mM); carbonic acid 4-[2-[(4-aminomethyl-cyclohexanecarbonyl)-amino]-2-(4-pentyl-phenylcarbamoyl)-ethyl]-phenyl ester 2-bromo-benzyl ester (IC50 in reaction with D-Val-Leu-Lys-4-nitroanilide is 0.00057 mM, IC50 in reaction with fibrin is 0.00007 mM); carbonic acid 4-[2-[(4-aminomethyl-cyclohexanecarbonyl)-amino]-2-(pyridin-4-ylcarbamoyl)-ethyl]-phenyl ester 2-bromo-benzyl ester (IC50 in reaction with D-Val-Leu-Lys-4-nitroanilide is 0.00098 mM, IC50 in reaction with fibrin is 0.00017 mM); carbonic acid 4-{2-[(4-aminomethyl-cyclohexanecarbonyl)-amino]-2-heptylcarbamoyl-ethyl}-phenyl ester 2-bromo-benzyl ester (IC50 in reaction with D-Val-Leu-Lys-4-nitroanilide is 0.0011 mM, IC50 in reaction with fibrin is 0.00043 mM); carbonic acid 4-{2-[(4-aminomethyl-cyclohexanecarbonyl)-amino]-2-hexylcarbamoyl-ethyl}-phenyl ester 2-bromo-benzyl ester (IC50 in reaction with D-Val-Leu-Lys-4-nitroanilide is 0.0012 mM, IC50 in reaction with fibrin is 0.00038 mM); carbonic acid 4-{2-[(4-aminomethyl-cyclohexanecarbonyl)-amino]-2-nonylcarbamoyl-ethyl}-phenyl ester 2-bromo-benzyl ester (potent and selective inhibitor for plasmin, IC50 in reaction with D-Val-Leu-Lys-4-nitroanilide is 0.0005 mM, IC50 in reaction with fibrin is 0.0001 mM); carbonic acid 4-{2-[(4-aminomethyl-cyclohexanecarbonyl)-amino]-2-pentylcarbamoyl-ethyl}-phenyl ester 2-bromo-benzyl ester (IC50 in reaction with D-Val-Leu-Lys-4-nitroanilide is 0.011 mM, IC50 in reaction with fibrin is 0.0001 mM); carbonic acid 4-{2-[(4-aminomethyl-cyclohexanecarbonyl)-amino]-2-[(pyridin-2-ylmethyl)-carbamoyl]-ethyl}-phenyl ester 2-bromo-benzyl ester (IC50 in reaction with D-Val-Leu-Lys-4-nitroanilide is 0.0015 mM, IC50 in reaction with fibrin is 0.00052 mM); carbonic acid 4-{2-[(4-aminomethyl-cyclohexanecarbonyl)-amino]-2-[(pyridin-4-ylmethyl)-carbamoyl]-ethyl}-phenyl ester 2-bromo-benzyl ester (IC50 in reaction with D-Val-Leu-Lys-4-nitroanilide is0.0053 mM, IC50 in reaction with fibrin is 0.0014 mM)
Inhibitors (-): carbonic acid 4-{2-[(4-aminomethyl-cyclohexanecarbonyl)-amino]-2-[benzyl-carbamoyl]-ethyl}-phenyl ester 2-bromo-benzyl ester (IC50 in reaction with D-Val-Leu-Lys-4-nitroanilide is 0.0011 mM, IC50 in reaction with fibrin is 0.0003 mM); N-(trans-4-aminomethylcyclohexanecarbonyl)-Tyr(O-2-bromobenzyloxycarbonyl)-octylamide (potent and selective inhibitor for plasmin, IC50 in reaction with D-Val-Leu-Lys-4-nitroanilide is 0.00023 mM, IC50 in reaction with fibrin is 0.0008 mM)
IC50: 0.000056 mM for carbonic acid 4-[2-[(4-aminomethyl-cyclohexanecarbonyl)-amino]-2-(3-methyl-butylcarbamoyl)-ethyl]-phenyl ester 2-bromo-benzyl ester (IC50 in reaction with D-Val-Leu-Lys-4-nitroanilide is 0.00046 mM, IC50 in reaction with fibrin is 0.000056 mM); 0.00007 mM for carbonic acid 4-[2-[(4-aminomethyl-cyclohexanecarbonyl)-amino]-2-(4-pentyl-phenylcarbamoyl)-ethyl]-phenyl ester 2-bromo-benzyl ester (IC50 in reaction with D-Val-Leu-Lys-4-nitroanilide is 0.00057 mM, IC50 in reaction with fibrin is 0.00007 mM); 0.00009 mM for carbonic acid 4-[2-[(4-aminomethyl-cyclohexanecarbonyl)-amino]-2-(4-butyl-phenylcarbamoyl)-ethyl]-phenyl ester 2-bromo-benzyl ester (IC50 in reaction with D-Val-Leu-Lys-4-nitroanilide is 0.00079 mM, IC50 in reaction with fibrin is 0.00009 mM); 0.000098 mM for carbonic acid 4-[2-[(4-aminomethyl-cyclohexanecarbonyl)-amino]-2-(4-ethyl-phenylcarbamoyl)-ethyl]-phenyl ester 2-bromo-benzyl ester (IC50 in reaction with D-Val-Leu-Lys-4-nitroanilide is 0.00063 mM, IC50 in reaction with fibrin is 0.000098 mM); 0.0001 mM for carbonic acid 4-{2-[(4-aminomethyl-cyclohexanecarbonyl)-amino]-2-pentylcarbamoyl-ethyl}-phenyl ester 2-bromo-benzyl ester (IC50 in reaction with D-Val-Leu-Lys-4-nitroanilide is 0.011 mM, IC50 in reaction with fibrin is 0.0001 mM); 0.0001 mM for carbonic acid 4-{2-[(4-aminomethyl-cyclohexanecarbonyl)-amino]-2-nonylcarbamoyl-ethyl}-phenyl ester 2-bromo-benzyl ester (potent and selective inhibitor for plasmin, IC50 in reaction with D-Val-Leu-Lys-4-nitroanilide is 0.0005 mM, IC50 in reaction with fibrin is 0.0001 mM); 0.00017 mM for carbonic acid 4-[2-[(4-aminomethyl-cyclohexanecarbonyl)-amino]-2-(pyridin-4-ylcarbamoyl)-ethyl]-phenyl ester 2-bromo-benzyl ester (IC50 in reaction with D-Val-Leu-Lys-4-nitroanilide is 0.00098 mM, IC50 in reaction with fibrin is 0.00017 mM); 0.00024 mM for carbonic acid 4-[2-[(4-aminomethyl-cyclohexanecarbonyl)-amino]-2-(4-hexyl-phenylcarbamoyl)-ethyl]-phenyl ester 2-bromo-benzyl ester (IC50 in reaction with D-Val-Leu-Lys-4-nitroanilide is 0.00049 mM, IC50 in reaction with fibrin is 0.00024 mM); 0.0003 mM for carbonic acid 4-{2-[(4-aminomethyl-cyclohexanecarbonyl)-amino]-2-[benzyl-carbamoyl]-ethyl}-phenyl ester 2-bromo-benzyl ester (IC50 in reaction with D-Val-Leu-Lys-4-nitroanilide is 0.0011 mM, IC50 in reaction with fibrin is 0.0003 mM); 0.00038 mM for carbonic acid 4-{2-[(4-aminomethyl-cyclohexanecarbonyl)-amino]-2-hexylcarbamoyl-ethyl}-phenyl ester 2-bromo-benzyl ester (IC50 in reaction with D-Val-Leu-Lys-4-nitroanilide is 0.0012 mM, IC50 in reaction with fibrin is 0.00038 mM); 0.0004 mM for 4-({2-[(4-aminomethyl-cyclohexanecarbonyl)-amino]-3-[4-(2-bromo-benzyloxycarbonyloxy)-phenyl]-propionylamino}-methyl)-cyclohexanecarboxylic acid hexyl ester (IC50 in reaction with D-Val-Leu-Lys-4-nitroanilide is 0.0015 mM, IC50 in reaction with fibrin is 0.0004 mM); 0.00042 mM for 4-({2-[(4-aminomethyl-cyclohexanecarbonyl)-amino]-3-[4-(2-bromo-benzyloxycarbonyloxy)-phenyl]-propionylamino}-methyl)-cyclohexanecarboxylic acid heptyl ester (IC50 in reaction with D-Val-Leu-Lys-4-nitroanilide is 0.0014 mM, IC50 in reaction with fibrin is 0.00042 mM); 0.00043 mM for carbonic acid 4-{2-[(4-aminomethyl-cyclohexanecarbonyl)-amino]-2-heptylcarbamoyl-ethyl}-phenyl ester 2-bromo-benzyl ester (IC50 in reaction with D-Val-Leu-Lys-4-nitroanilide is 0.0011 mM, IC50 in reaction with fibrin is 0.00043 mM); 0.00052 mM for carbonic acid 4-{2-[(4-aminomethyl-cyclohexanecarbonyl)-amino]-2-[(pyridin-2-ylmethyl)-carbamoyl]-ethyl}-phenyl ester 2-bromo-benzyl ester (IC50 in reaction with D-Val-Leu-Lys-4-nitroanilide is 0.0015 mM, IC50 in reaction with fibrin is 0.00052 mM); 0.00056 mM for 4-({2-[(4-aminomethyl-cyclohexanecarbonyl)-amino]-3-[4-(2-bromo-benzyloxycarbonyloxy)-phenyl]-propionylamino}-methyl)-cyclohexanecarboxylic acid octyl ester (IC50 in reaction with D-Val-Leu-Lys-4-nitroanilide is 0.0025 mM, IC50 in reaction with fibrin is 0.00056 mM); 0.00078 mM for 4-({2-[(4-aminomethyl-cyclohexanecarbonyl)-amino]-3-[4-(2-bromo-benzyloxycarbonyloxy)-phenyl]-propionylamino}-methyl)-cyclohexanecarboxylic acid methyl ester (IC50 in reaction with D-Val-Leu-Lys-4-nitroanilide is 0.001 mM, IC50 in reaction with fibrin is 0.00078 mM)
IC50: 0.0008 mM for N-(trans-4-aminomethylcyclohexanecarbonyl)-Tyr(O-2-bromobenzyloxycarbonyl)-octylamide (potent and selective inhibitor for plasmin, IC50 in reaction with D-Val-Leu-Lys-4-nitroanilide is 0.00023 mM, IC50 in reaction with fibrin is 0.0008 mM); 0.0012 mM for Carbonic acid 4-[(S)-2-(6-amino-hexanoylamino)-2-(1,1-dimethyl-propylcarbamoyl)-ethyl]-phenyl ester 2-bromo-benzyl ester (IC50 in reaction with D-Val-Leu-Lys-4-nitroanilide is 0.0062 mM, IC50 in reaction with fibrin is 0.0012 mM); 0.0013 mM for Carbonic acid 4-[(S)-2-(6-amino-hexanoylamino)-2-nonylcarbamoyl-ethyl]-phenyl ester 2-bromo-benzyl ester (IC50 in reaction with D-Val-Leu-Lys-4-nitroanilide is 0.0083 mM, IC50 in reaction with fibrin is 0.0013 mM); 0.0013 mM for Carbonic acid 4-[(S)-2-(6-amino-hexanoylamino)-2-pentylcarbamoyl-ethyl]-phenyl ester 2-bromo-benzyl ester (IC50 in reaction with D-Val-Leu-Lys-4-nitroanilide is 0.01 mM, IC50 in reaction with fibrin is 0.0013 mM); 0.0014 mM for carbonic acid 4-{2-[(4-aminomethyl-cyclohexanecarbonyl)-amino]-2-[(pyridin-4-ylmethyl)-carbamoyl]-ethyl}-phenyl ester 2-bromo-benzyl ester (IC50 in reaction with D-Val-Leu-Lys-4-nitroanilide is0.0053 mM, IC50 in reaction with fibrin is 0.0014 mM); 0.0017 mM for carbonic acid 4-[2-[(4-aminomethyl-cyclohexanecarbonyl)-amino]-2-(1,1-dimethyl-propylcarbamoyl)-ethyl]-phenyl ester 2-bromo-benzyl ester (IC50 in reaction with D-Val-Leu-Lys-4-nitroanilide is 0.013 mM, IC50 in reaction with fibrin is 0.0017 mM); 0.0018 mM for Carbonic acid 4-[(S)-2-(6-amino-hexanoylamino)-2-octylcarbamoyl-ethyl]-phenyl ester 2-bromo-benzyl ester (IC50 in reaction with D-Val-Leu-Lys-4-nitroanilide is 0.007 mM, IC50 in reaction with fibrin is 0.0018 mM); 0.002 mM for carbonic acid 4-[2-(6-amino-hexanoylamino)-2-propylcarbamoyl-ethyl]-phenyl ester 2-bromo-benzyl ester (IC50 in reaction with D-Val-Leu-Lys-4-nitroanilide is 0.0092 mM, IC50 in reaction with fibrin is 0.002 mM); 0.0023 mM for carbonic acid 4-[2-(6-amino-hexanoylamino)-2-(4-butyl-phenylcarbamoyl)-ethyl]-phenyl ester 2-bromo-benzyl ester (IC50 in reaction with D-Val-Leu-Lys-4-nitroanilide is 0.009 mM, IC50 in reaction with fibrin is 0.0023 mM); 0.0027 mM for Carbonic acid 4-[(S)-2-(6-amino-hexanoylamino)-2-hexylcarbamoyl-ethyl]-phenyl ester 2-bromo-benzyl ester (IC50 in reaction with D-Val-Leu-Lys-4-nitroanilide is 0.013 mM, IC50 in reaction with fibrin is 0.0027 mM); 0.0033 mM for Carbonic acid 4-[(S)-2-(6-amino-hexanoylamino)-2-heptylcarbamoyl-ethyl]-phenyl ester 2-bromo-benzyl ester (IC50 in reaction with D-Val-Leu-Lys-4-nitroanilide is 0.011 mM, IC50 in reaction with fibrin is 0.0033 mM); 0.0035 mM for carbonic acid 4-[2-(6-amino-hexanoylamino)-2-(4-hexyl-phenylcarbamoyl)-ethyl]-phenyl ester 2-bromo-benzyl ester (IC50 in reaction with D-Val-Leu-Lys-4-nitroanilide is 0.006 mM, IC50 in reaction with fibrin is 0.0035 mM); 0.0039 mM for 4-({2-(6-amino-hexanoylamino)-3-[4-(2-bromo-benzyloxycarbonyloxy)-phenyl]-propionylamino}-methyl)-cyclohexanecarboxylic acid heptyl ester (IC50 in reaction with D-Val-Leu-Lys-4-nitroanilide is 0.024 mM, IC50 in reaction with fibrin is 0.0039 mM); 0.0042 mM for 2-[(4-Aminomethyl-cyclohexanecarbonyl)-amino]-3-[4-(2-bromo-benzyloxycarbonyloxy)-phenyl]-propionic acid pyridin-2-ylmethyl ester (IC50 in reaction with D-Val-Leu-Lys-4-nitroanilide is 0.0042 mM); 0.0043 mM for 4-({2-(6-amino-hexanoylamino)-3-[4-(2-bromo-benzyloxycarbonyloxy)-phenyl]-propionylamino}-methyl)-cyclohexanecarboxylic acid hexyl ester (IC50 in reaction with D-Val-Leu-Lys-4-nitroanilide is 0.018 mM, IC50 in reaction with fibrin is 0.0043 mM); 0.0047 mM for carbonic acid 4-[2-(6-amino-hexanoylamino)-2-(4-pentyl-phenylcarbamoyl)-ethyl]-phenyl ester 2-bromo-benzyl ester (IC50 in reaction with D-Val-Leu-Lys-4-nitroanilide is 0.009 mM, IC50 in reaction with fibrin is 0.0047 mM); 0.005 mM for 4-({2-(6-amino-hexanoylamino)-3-[4-(2-bromo-benzyloxycarbonyloxy)-phenyl]-propionylamino}-methyl)-cyclohexanecarboxylic acid octyl ester (IC50 in reaction with D-Val-Leu-Lys-4-nitroanilide is above 0.1 mM, IC50 in reaction with fibrin is 0.005 mM)